Organism: Homo sapiens
Source: CORUM
Cell line: HEK293 cells; CD4+ T cells
Purification: enzyme linked immunosorbent assay
Reference: PMID 17355969

Subunits (2):
- IL17A (interleukin 17A): Interleukin-17A
- IL17F (interleukin 17F): Interleukin-17F

Complex: IL17A-IL17F complex
Activated human CD4+ T cells produce the pro-inflammatory cytokines IL-17F and IL-17A that have been implicated in the pathogenesis of autoimmune diseases. Both cytokines can form homodimeric IL17A or IL17F ligand complexes as well as heterodimeric IL17A/IL17F complexes (PMID:17355969).
Synonyms: IL-17A-IL-17F complex
Functions: regulation of cytokine-mediated signaling pathway; defense response; cytokine-mediated signaling pathway; interleukin-17 receptor binding; regulation of inflammatory response; regulation of interleukin-17-mediated signaling pathway
Disease: The pro-inflammatory cytokines IL-17F and IL-17A have been implicated in the pathogenesis of autoimmune diseases (PMID: 17355969).
Drugs: The humanized monoclonal antibody bimekizumab (496.g3) has high affinity for both IL-17A and IL-17F. By binding to IL-17A, IL-17F, and the IL-17A/F heterodimer, bimekizumab inhibits the activation of the IL-17RA/RC receptor complex by these cytokines, and the subsequent inflammatory cascade (PMID: 32973785). The monoclonal antibodies secukinumab and ixekizumab are indicated for the treatment of psoriasis. Secukinumab and ixekizumab selectively target IL-17A with high affinity and block its interaction with the IL-17RA receptor subunit (PMID: 25246805; 29344327; 34201664; 27143947).
